# Lamiide
KEGG compound C11644

## Properties
* Formula: C17H26O12
* Exact mass: 422.1424
* Mol weight: 422.38

## Classification
* Glycosides > O-glycosides > Iridoid glycosides

## Cross-references
* CAS: 27856-54-8
* PubChem: 13809
* KNApSAcK: C00010590
* NIKKAJI: J372.167A
